Pathway figure: Exercise in Diabetic Nephropathy: Protective Effects and Molecular Mechanism
Paper: Exercise in Diabetic Nephropathy: Protective Effects and Molecular Mechanism. Ruo-Ying Li, et al. Int J Mol Sci. 2024 Apr;25(7):3605. PMC11012151, F7
Automatic matches of the figure's words to Homo sapiens gene names (unchecked): METRNL, NRG4, TFAM

Caption: Role of exercise-induced hormones and metabolites in the protection against DN. After exercise, adipose tissue releases neuregulin 4 (Nrg4) to inhibit TNF receptor 1 (TNF-r1) in the kidney and skeletal muscle releases Irisin and Metrnl, activating AMPK signaling pathway and inhibiting AKT signaling pathway in the kidney. These effects above play an anti-inflammatory role in the kidney. In addition, exercise-induced release of BAIBA from the muscle activates transcription factor A mitochondria (TFAM) in the kidney and blocks the action of Ang II, thus promoting mitochondrial biogenesis in the kidney and inhibiting oxidative stress. Moreover, β-hydroxybutyrate (BHB) released from the liver after exercise can promote the accumulation of Nrf2 in the nucleus by inhibiting glycogen synthase kinase 3β (GSK3β), thus reducing the damage to podocytes. Exercise also promotes the release of Glucagon-like peptide 1 (GLP-1) from the gut, which somehow reduces macrophage infiltration in the kidney. The mechanism by which these exercise-induced hormones and metabolites protect against DN needs further study. The question mark means that the mechanism is not yet clear. Icons are from ScienceSlides of Visiscienece.
